GALR2+GPR151
Organism: Homo sapiens
Identifier: complex of O43603_Q8TDV0

Regulation collected from pathway and interaction resources:
- Signalling regulators without a cited paper, each acts on GALR2+GPR151: GAL, GALP, SPX [CellPhoneDB]

Intercellular roles and location: cell surface, extracellular, plasma membrane, plasma membrane transmembrane, receptor, transmembrane